# probable major facilitator superfamily (MFS) transporter probable MFS transporter (PA3303)

Organism: Pseudomonas aeruginosa PAO1
Location: Cytoplasmic Membrane
General function: transmembrane transport